B3GALT1 (Homo sapiens): relations recorded in Comparative Toxicogenomics Database
This database curates links between chemicals and genes. Its gene-to-gene pairs are inferred by rule, often only because both genes are linked to the same chemical, so the cited papers may not show a direct effect.

B3GALT1 is affected by CGP 52608 [PMID 28238834]; O-methyleugenol [PMID 32234424]; aristolochic acid A [PMID 33212167]; benzo[a]pyrene [PMID 27901495]; sodium arsenite [PMID 29301061]; triclosan [PMID 30510588]; valproic acid [PMID 28001369].
B3GALT1 is in a complex with RORA.